Malonyl-CoA biosynthesis in Paramagnetospirillum magneticum (strain ATCC 700264 / AMB-1) (Magnetospirillum magneticum)

Class: Lipid metabolism

Sub-pathway: malonyl-CoA from acetyl-CoA
Step 1 of 1: Acetyl-coenzyme A carboxylase carboxyl transferase subunit alpha, gene accA (amb4204), UniProt Q2VZG7, EC 2.1.3.15
  N(6)-carboxybiotinyl-L-lysyl-[protein] + acetyl-CoA = N(6)-biotinyl-L-lysyl-[protein] + malonyl-CoA [RHEA:54728]
  Location: Cytoplasm
  Function: Component of the acetyl coenzyme A carboxylase (ACC) complex. First, biotin carboxylase catalyzes the carboxylation of biotin on its carrier protein (BCCP) and then the CO(2) group is transferred by the carboxyltransferase to acetyl-CoA to form malonyl-CoA.
  Evidence for the pathway: by sequence model
